Pathway figure: JNK MAPK in the circadian clock
Paper: Diverse Roles for MAPK Signaling in Circadian Clocks. Charles S. Goldsmith, et al. Adv Genet. ;84:1-39. PMC4437509, F7
Possible Homo sapiens genes, matched automatically to the figure's text: BMAL1, CLOCK, PER1, CRY1, PER2, CRY2, PER3

Caption: The role of JNK MAPK in the circadian clock. The diagram presents the most representative tissues in mammals with regard to the function of JNK—the SCN, fibro-blasts, or liver, lung, and kidney. The oscillator in the center of the triangle represents the cellular oscillator in the respective tissues. The arrows that are drawn toward the oscillator represent a circadian input pathway. The lines that are drawn away from either the oscillator or the JNK MAPK represent output pathways. The labels indicate the functions of pathways or perturbations on the activity of JNK.
